Pathway figure: Transcriptomic analysis of Lycium ruthenicum Murr. during fruit ripening provides insight into structural and regulatory genes in the anthocyanin biosynthetic pathway
Paper: Transcriptomic analysis of Lycium ruthenicum Murr. during fruit ripening provides insight into structural and regulatory genes in the anthocyanin biosynthetic pathway. Yan-Jun Ma, et al. PLoS One. 2018;13(12):e0208627. PMC6285980, F7
Candidate Homo sapiens genes, from OCR of the figure and alias matching: MYB, NLRP1, LYST

Caption: The structural genes including phenylalanine ammonia-lyase (PAL), cinnamate-4-hydroxylase (C4H), 4-coumaroyl: CoA-ligase (4CL), chalcone synthase (CHS), chalcone isomerase (CHI), flavanone 3-hydroxylase (F3H), flavonoid 3'-hydroxylase (F3’H), flavonoid 3'5'-hydroxylase (F3’5’H), dihydroflavonol 4-reductase (DFR), anthocyanidin synthase (ANS), and UDP-glucose: flavonoid 3-O-glucosyltransferase (UFGT) are indicated in bold. The transcription factors including MYB, MYB-related, bHLH, NAC, WRKY, bZIP, MADS, and WD40 are highlighted in ellipse. White, green and red colors are used to indicate the transcript levels for stable, down- regulated, and up-regulated, respectively.
